# DVUA0143 - Desulfovibrionales

Organism: Desulfovibrionales
Source: RegPrecise 3
Regulator type: Transcription factor
Regulation mode: activator
Genomes: Desulfovibrio vulgaris Hildenborough (10 genes); Desulfovibrio vulgaris str. Miyazaki F (11 genes); Desulfomicrobium baculatum DSM 4028 (12 genes); Desulfovibrio salexigens DSM 2638 (13 genes); Desulfovibrio magneticus RS-1 (10 genes)
Most common sites: CTACAAAAATGTAG, CGACGATTCTGTAG, CTACATTTTTGTAG, CAACGCATTTGTCG, CGACAAAATGGTCG, CGACCATTTTGTCG

Regulated gene orthologs, most conserved first:
- nifH (Nitrogenase (molybdenum-iron) reductase and maturation protein NifH): 5 of 5 genomes (DVUA0015, DvMF_2613, Dbac_0834, Desal_0447, DMR_20560)
- nifD (Nitrogenase (molybdenum-iron) alpha chain (EC 1.18.6.1)): 5 of 5 genomes (DVUA0012, DvMF_2616, Dbac_0837, Desal_0444, DMR_20530)
- nifK (Nitrogenase (molybdenum-iron) beta chain (EC 1.18.6.1)): 5 of 5 genomes (DVUA0011, DvMF_2617, Dbac_0838, Desal_0443, DMR_20520)
- nifE (Nitrogenase FeMo-cofactor scaffold and assembly protein NifE): 5 of 5 genomes (DVUA0009, DvMF_2620, Dbac_0841, Desal_0439, DMR_17520)
- nifN (Nitrogenase FeMo-cofactor scaffold and assembly protein NifN): 5 of 5 genomes (DVUA0008, DvMF_2621, Dbac_0842, Desal_0438, DMR_17510)
- nifB (Nitrogenase FeMo-cofactor synthesis FeS core scaffold and assembly protein NifB): 5 of 5 genomes (DVUA0007, DvMF_2622, Dbac_0843, Desal_0437, DMR_17500)
- nifV (pyruvate carboxyltransferase): 4 of 5 genomes (DVUA0016, DvMF_2612, Dbac_0833, Desal_0448)
- glnB-3 (nitrogen regulatory protein P-II): 1 of 5 genomes (DVUA0014)
- glnB-2 (nitrogen regulatory protein P-II): 1 of 5 genomes (DVUA0013)

Biological process: Nitrogen fixation
Regulator family: Fis
